# SCARB2
Organism: Homo sapiens
Identifier: Q14108
Protein name: Lysosome membrane protein 2

Regulation collected from pathway and interaction resources:
AR (Androgen receptor) regulates transcription of SCARB2 [HTRIdb; PMID 20610535]
SPI1 (Transcription factor PU.1) induces transcription of SCARB2 [RegNetwork, TRED, TRRUST, DoRothEA confidence A; PMID 8007948]
STAT2 (Signal transducer and activator of transcription 2) induces transcription of SCARB2 [TRRUST, DoRothEA confidence D; PMID 17998316]

Intercellular roles and location: extracellular, intracellular, receptor, transmembrane, transmembrane predicted